Caption: The kinases indicated with an open box appear not to be involved. Solid lines connect individual kinases in the signal transduction pathway, whereas dotted lines appear not to be important for the PMA-induced MAO B activity.
Paper: Activation of Human Monoamine Oxidase B Gene Expression by a Protein Kinase C MAPK Signal Transduction Pathway Involves c-Jun and Egr-1. Wai K. Wong, et al. J Biol Chem. ;277(25):22222-22230. PMC2861899, F7
Pathway figure: Activation of Human Monoamine Oxidase B Gene Expression by a Protein Kinase C MAPK Signal Transduction Pathway Involves c-Jun and Egr-1
